Leuprolide
Mus musculus, Comparative Toxicogenomics Database, MeSH D016729

Leuprolide results in decreased expression of mRNA:
- Lhcgr (PMID 16032706)

Interactions in context:
- [Leuprolide co-treated with Testosterone] results in decreased expression of CYP19A1 mRNA (PMID 16032706)
- [Leuprolide co-treated with Testosterone] results in decreased expression of FSHR mRNA (PMID 16032706)
- [Leuprolide co-treated with Testosterone] results in decreased expression of LHCGR mRNA (PMID 16032706)
